A drug

Properties:
Formula: C21H21ClN2O8. HCl
Exact mass: 500.0753
Mol weight: 501.31

Efficacy:
Antibacterial, Protein biosynthesis inhibitor

Diseases:
Rocky Mountain spotted fever
Typhus fever
Q fever
Lymphogranuloma venereum
Psittacosis
Trachoma
Relapsing fever
Chancroid
Plague
Tularemia
Cholera
Campylobacter fetus infections
Brucellosis
Bartonellosis
Granuloma inguinale
Syphilis
Yaws
Listeriosis
Anthrax
Vincent's infection
Actinomycosis

Targets:
30S ribosomal subunit

Pathways of the targets:
Ribosome (ko03010)

Class:
Antibacterial
DG01197  Tetracycline antibiotic

This drug is Demeclocycline hydrochloride (USP).
KEGG drug D00290
Also called: Demethylchlortetracycline hydrochloride (JP19); Declomycin (TN)

Classification:
Anatomical Therapeutic Chemical (ATC) classification > D DERMATOLOGICALS > D06 ANTIBIOTICS AND CHEMOTHERAPEUTICS FOR DERMATOLOGICAL USE > D06A ANTIBIOTICS FOR TOPICAL USE > D06AA Tetracycline and derivatives > D06AA01 Demeclocycline
Anatomical Therapeutic Chemical (ATC) classification > J ANTIINFECTIVES FOR SYSTEMIC USE > J01 ANTIBACTERIALS FOR SYSTEMIC USE > J01A TETRACYCLINES > J01AA Tetracyclines > J01AA01 Demeclocycline
USP drug classification > Antibacterials > Tetracyclines > Demeclocycline
Therapeutic category of drugs in Japan > 6  Agents against pathologic organisms and parasites > 61  Antibiotics > 615  Acting mainly on gram-positive bacteria, gram-negative bacteria, rickettsia and chlamydia > 6152  Tetracycline antibiotics
Classification of Japanese OTC drugs > Agents for integumentary system > 56 Purulent skin remedies
Risk category of Japanese OTC drugs > Second-class OTC drugs > Inorganic and organic chemicals > Demethylchlortetracycline
Drug groups > Antibacterial > DG01197  Tetracycline antibiotic > DG00396  Demeclocycline
Antimicrobials > Antibacterials > Protein biosynthesis inhibitor > Tetracycline
Drugs listed in the Japanese Pharmacopoeia > Chemicals

Comment:
Therapeutic category: 6152
ATC code: D06AA01 J01AA01
Chemical structure group: DG00396
Product (DG00396): D00290<JP/US>

Cross-references:
CAS: 64-73-3
PubChem: 7847356
ChEBI: 4392 59725
LigandBox: D00290
J-GLOBAL: J231.287E
